Pathway figure: Catalytic activity of the kinase ZAP-70 mediates basal signaling and negative feedback of the T cell receptor pathway
Paper: The catalytic activity of the kinase ZAP-70 mediates basal signaling and negative feedback of the T cell receptor pathway. Hanna Sjölin Goodfellow, et al. Sci Signal. ;8(377):ra49-ra49. PMC4445242, Fig. 3
Possible Homo sapiens genes, matched automatically to the figure's text: PLCG1, GRB2, ITK, CD37, CD38, CD4, CD28

Caption: A model of the changes in the phosphorylation of TCR signaling components that occurred after inhibition of ZAP-70 catalytic activity (represented by the blue line), illustrated as quantitative SILAC ratio heatmaps beside individual proteins, corresponding to the changes in phosphorylation between the inhibitor-treated and control cells across the four time points of TCR stimulation. Heatmaps were calculated from the average of five independent biological replicate experiments. Green represents increased phosphorylation, whereas red represents decreased phosphorylation in ZAP-70–inhibited cells relative to DMSO-treated controls. White dots within the heatmap indicate a statistically significant difference (q value < 0.05) for that time point and phosphopeptide. Below each heatmap square is a color bar representing the coefficient of variation for that point. Orange represents a high degree of variation, whereas black represents a low degree of variation amongst the replicate analyses.
